Relations of Homo sapiens MIR4763 in Comparative Toxicogenomics Database, through Pathway Commons

MIR4763 is affected by bisphenol A [PMID 31601247]; sodium arsenite [PMID 29207610].